Caption: Main steps and stages in the metabolic synthesis pathway of vitamin B12. The major precursor compounds are highlighted. Adapted from [23]
Paper: Strategy for Optimizing Vitamin B12 Production in Pseudomonas putida KT2440 Using Metabolic Modeling. Thomaz Satuye Prieto-de Lima, et al. Metabolites. 2024 Nov;14(11). PMC11596459, F1
Pathway figure: Main steps and stages in the metabolic synthesis pathway of vitamin B12
